Pathway figure: Control of the Hedgehog pathway by compartmentalized PKA in the primary cilium
Paper: Control of the Hedgehog pathway by compartmentalized PKA in the primary cilium. Eva Cai, et al. Sci China Life Sci. ;65(3):500-514. PMC9132726, F1
Automatic matches of the figure's words to Homo sapiens gene names (unchecked): SMO, SUFU, GLI3, GLI2, SHH

Caption: Overview of Hh signal transduction. Vertebrate Hh signaling relies on protein trafficking at the primary cilium, a centrosome organized, microtubule-based cell surface organelle. The membrane of the cilium is continuous with the cytoplasmic membrane, but the ciliary cytosol is separated from the cytoplasm via transition fibers that function as filter for material exchange between ciliary axoneme and the cytoplasm. A, When the Hh pathway is off, Ptch resides in the cilium and inhibits Smo. Active PKA phosphorylates Gli3, resulting in Gli3’s proteolytical processing into Gli3R, a transcription repressor. Active PKA also phosphorylates Gli2 and inhibits its trafficking to the cilium tip, preventing its activation. Note that both Gli proteins complex with SuFu, a negative regulator of the Hh pathway. B, Upon binding to the ligand Shh, Ptch exits from the cilium, and Smo is activated and accumulated in the cilium. PKA is inactivated and stops phosphorylating Gli proteins. As a result, both Gli proteins dissociate from SuFu. Gli3 remains in the full-length form and Gli2 is activated. Active Gli2 enters the nucleus to turn on the transcription of Hh target genes.
